Organism: Homo sapiens
Source: CollecTRI2
Regulator class: transcription cofactor
Content: signed links from curated resources and from text mining of abstracts (ExTRI2); counts in brackets are statements of an increase or a decrease

Activated targets (8):
- MMP7 (matrix metallopeptidase 7): ExTRI2; PMID 33364056
- ISG15 (ISG15 ubiquitin like modifier): ExTRI2; PMID 32457708
- MAVS (mitochondrial antiviral signaling protein): ExTRI2; PMID 32457708
- VEGFA (vascular endothelial growth factor A): ExTRI2; PMID 31425296
- IFIH1 (interferon induced with helicase C domain 1): ExTRI2; PMID 32457708
- ADAM17 (ADAM metallopeptidase domain 17): ExTRI2; PMID 36733457
- IFNB1 (interferon beta 1): ExTRI2; PMID 32457708
- TCF4 (transcription factor 4): ExTRI2; PMID 33364056

Repressed targets (6):
- AKT1 (AKT serine/threonine kinase 1): ExTRI2 (1 up, 1 down); PMID 32966883, 33364056
- BCL2 (BCL2 apoptosis regulator): ExTRI2; PMID 37421607
- CTNNB1 (catenin beta 1): ExTRI2; PMID 23555187
- IL33 (interleukin 33): ExTRI2; PMID 31425296
- MMP9 (matrix metallopeptidase 9): ExTRI2; PMID 32457708
- TP53 (tumor protein p53): ExTRI2; PMID 37421607

Targets with no sign in the literature, given a positive sign by the database's default rules (7):
- EPAS1 (endothelial PAS domain protein 1): ExTRI2; PMID 33591636
- ITGB4 (integrin subunit beta 4): ExTRI2; PMID 34402716
- LYPD3 (LY6/PLAUR domain containing 3): ExTRI2; PMID 37924160
- DSG2 (desmoglein 2): ExTRI2; PMID 38069408
- DSC2 (desmocollin 2): ExTRI2; PMID 38069408
- AGR2 (anterior gradient 2, protein disulphide isomerase family member): ExTRI2; PMID 37924160
- MAPK14 (mitogen-activated protein kinase 14): ExTRI2; PMID 36733457

Regulator: JUP (junction plakoglobin)
